Curated chemical-gene interactions, Comparative Toxicogenomics Database (part 2 of 2)
Organism: Rattus norvegicus

- the compound inhibits the reaction [[[bisphenol B co-treated with bisphenol F co-treated with bisphenol S] results in increased astrocyte activation] which results in increased expression of GFAP protein], in Corpus Striatum (PMID 39577800)
- the compound inhibits the reaction [[NG-Nitroarginine Methyl Ester results in increased astrocyte activation] which results in increased expression of GFAP protein], in Corpus Striatum (PMID 39577800)
- the compound inhibits the reaction [Rotenone results in increased cell death], in Substantia Nigra, Dopaminergic Neurons (PMID 28526446)
- the compound inhibits the reaction [Rotenone results in increased cell death], in Corpus Striatum, Dopaminergic Neurons (PMID 28526446)
- the compound inhibits the reaction [[[bisphenol B co-treated with bisphenol F co-treated with bisphenol S co-treated with NG-Nitroarginine Methyl Ester] results in decreased cell population proliferation] which results in decreased expression of MKI67 protein], in Corpus Striatum (PMID 39577800)
- the compound inhibits the reaction [[[bisphenol B co-treated with bisphenol F co-treated with bisphenol S] results in decreased cell population proliferation] which results in decreased expression of MKI67 protein], in Corpus Striatum (PMID 39577800)
- the compound inhibits the reaction [[NG-Nitroarginine Methyl Ester results in decreased cell population proliferation] which results in decreased expression of MKI67 protein], in Corpus Striatum (PMID 39577800)
- the compound inhibits the reaction [[Dietary Fats co-treated with Cholesterol, Dietary] results in increased cholesterol biosynthetic process], in Serum (PMID 28734741)
- the compound inhibits the reaction [[bisphenol A affects cholesterol homeostasis] which results in increased abundance of Cholesterol], in Serum (PMID 33315269)
- the compound inhibits the reaction [[bisphenol A affects cholesterol homeostasis] which results in increased abundance of Cholesterol, LDL], in Serum (PMID 33315269)
- the compound inhibits the reaction [[Cisplatin affects cholesterol metabolic process] which results in increased abundance of Cholesterol], in Serum (PMID 33832332)
- the compound inhibits the reaction [[Galactose co-treated with Aluminum Chloride] affects cognition] (PMID 29405769)
- the compound inhibits the reaction [[Diethylnitrosamine co-treated with Carbon Tetrachloride] affects creatinine metabolic process], in Serum (PMID 29923357)
- the compound inhibits the reaction [[bisphenol F co-treated with bisphenol S co-treated with bisphenol B] promotes the reaction [NG-Nitroarginine Methyl Ester results in increased cyclic-nucleotide phosphodiesterase activity]], in Corpus Striatum (PMID 39577800)
- the compound inhibits the reaction [[bisphenol F co-treated with bisphenol S co-treated with bisphenol B] results in increased cyclic-nucleotide phosphodiesterase activity], in Corpus Striatum (PMID 39577800)
- the compound inhibits the reaction [NG-Nitroarginine Methyl Ester promotes the reaction [[bisphenol F co-treated with bisphenol S co-treated with bisphenol B] results in increased cyclic-nucleotide phosphodiesterase activity]], in Corpus Striatum (PMID 39577800)
- the compound inhibits the reaction [NG-Nitroarginine Methyl Ester results in increased cyclic-nucleotide phosphodiesterase activity], in Corpus Striatum (PMID 39577800)
- the compound inhibits the reaction [nonylphenol results in increased DNA catabolic process, endonucleolytic], in Brain (PMID 37466128)
- the compound inhibits the reaction [Malathion results in decreased erythrocyte homeostasis], in Blood (PMID 33510276)
- the compound inhibits the reaction [Cisplatin results in decreased fructose 1,6-bisphosphate 1-phosphatase activity], in Liver (PMID 33832332)
- the compound inhibits the reaction [Cisplatin results in decreased glucose-6-phosphatase activity], in Liver (PMID 33832332)
- the compound inhibits the reaction [[Propylthiouracil affects glucose homeostasis] which results in increased abundance of Glucose], in Serum (PMID 34234489)
- the compound analog inhibits the reaction [3-nitropropionic acid results in decreased glutathione biosynthetic process], in Corpus Striatum (PMID 27206696)
- the compound inhibits the reaction [3-nitropropionic acid results in decreased glutathione biosynthetic process], in Corpus Striatum (PMID 27206696)
- the compound inhibits the reaction [[Diethylnitrosamine co-treated with Carbon Tetrachloride] results in decreased glutathione biosynthetic process], in Liver (PMID 29923357)
- the compound inhibits the reaction [Ethanol results in decreased glutathione biosynthetic process], in Liver (PMID 29085585)
- the compound inhibits the reaction [Ethanol results in decreased glutathione biosynthetic process], in Kidney (PMID 29085585)
- the compound inhibits the reaction [sodium arsenite results in decreased glutathione biosynthetic process], in Kidney (PMID 30558456)
- the compound affects glutathione metabolic process, in Spleen (PMID 26645134)
- [the compound affects glutathione metabolic process] which results in increased abundance of Glutathione, in Spleen (PMID 26645134)
- the compound inhibits the reaction [[bisphenol A affects glutathione metabolic process] which results in decreased abundance of Glutathione], in Liver (PMID 33315269)
- the compound inhibits the reaction [[Cisplatin results in increased glutathione metabolic process] which results in decreased abundance of Glutathione], in Liver (PMID 33832332)
- the compound inhibits the reaction [cyhalothrin affects glutathione metabolic process], in Spleen (PMID 26645134)
- the compound inhibits the reaction [[cyhalothrin affects glutathione metabolic process] which results in decreased abundance of Glutathione], in Spleen (PMID 26645134)
- the compound inhibits the reaction [[Thioacetamide affects glutathione metabolic process] which results in decreased abundance of Glutathione], in Liver (PMID 38504479)
- the compound analog inhibits the reaction [3-nitropropionic acid results in decreased glutathione peroxidase activity], in Corpus Striatum (PMID 27206696)
- the compound inhibits the reaction [3-nitropropionic acid results in decreased glutathione peroxidase activity], in Corpus Striatum (PMID 27206696)
- the compound inhibits the reaction [Cisplatin results in decreased glutathione peroxidase activity], in Liver (PMID 33832332)
- the compound inhibits the reaction [[Diethylnitrosamine co-treated with Carbon Tetrachloride] results in decreased glutathione peroxidase activity], in Liver (PMID 29923357)
- the compound inhibits the reaction [Diethylnitrosamine results in decreased glutathione peroxidase activity], in Liver (PMID 35437842)
- the compound inhibits the reaction [sodium arsenite results in decreased glutathione peroxidase activity], in Kidney (PMID 30558456)
- the compound inhibits the reaction [Thioacetamide results in decreased glutathione peroxidase activity], in Liver (PMID 38504479)
- the compound analog inhibits the reaction [3-nitropropionic acid results in decreased glutathione transferase activity], in Corpus Striatum (PMID 27206696)
- the compound inhibits the reaction [3-nitropropionic acid results in decreased glutathione transferase activity], in Corpus Striatum (PMID 27206696)
- the compound inhibits the reaction [Cisplatin results in decreased glutathione transferase activity], in Liver (PMID 33832332)
- the compound inhibits the reaction [[Diethylnitrosamine co-treated with Carbon Tetrachloride] results in decreased glutathione transferase activity], in Liver (PMID 29923357)
- the compound inhibits the reaction [Doxorubicin results in decreased glutathione transferase activity], in Kidney (PMID 25268985)
- the compound inhibits the reaction [Thioacetamide results in increased glutathione transferase activity], in Liver (PMID 38504479)
- the compound inhibits the reaction [Diethylnitrosamine results in increased inflammatory response], in Liver (PMID 35437842)
- the compound inhibits the reaction [[bisphenol A affects insulin metabolic process] which results in increased abundance of Insulin], in Serum (PMID 33315269)
- the compound inhibits the reaction [[Propylthiouracil affects insulin metabolic process] which results in decreased abundance of Insulin], in Serum (PMID 34234489)
- the compound inhibits the reaction [Cisplatin results in increased lactate dehydrogenase activity], in Liver (PMID 33832332)
- the compound analog inhibits the reaction [3-nitropropionic acid results in decreased L-ascorbic acid biosynthetic process], in Corpus Striatum (PMID 27206696)
- the compound inhibits the reaction [3-nitropropionic acid results in decreased L-ascorbic acid biosynthetic process], in Corpus Striatum (PMID 27206696)
- the compound inhibits the reaction [Cisplatin results in increased L-aspartate:2-oxoglutarate aminotransferase activity], in Serum (PMID 33832332)
- the compound inhibits the reaction [[Diethylnitrosamine co-treated with Carbon Tetrachloride] results in decreased L-aspartate:2-oxoglutarate aminotransferase activity], in Serum (PMID 29923357)
- the compound inhibits the reaction [Ethanol results in increased L-aspartate:2-oxoglutarate aminotransferase activity], in Serum (PMID 29085585)
- the compound inhibits the reaction [Thioacetamide results in increased L-aspartate:2-oxoglutarate aminotransferase activity], in Serum (PMID 38504479)
- the compound results in decreased L-aspartate:2-oxoglutarate aminotransferase activity, in Serum (PMID 29923357)
- the compound inhibits the reaction [Malathion results in decreased leukocyte homeostasis], in Blood (PMID 33510276)
- the compound inhibits the reaction [sodium arsenite results in increased leukocyte migration involved in inflammatory response], in Kidney (PMID 30558456)
- the compound analog inhibits the reaction [3-nitropropionic acid results in increased lipid catabolic process], in Corpus Striatum (PMID 27206696)
- the compound inhibits the reaction [3-nitropropionic acid results in increased lipid catabolic process], in Corpus Striatum (PMID 27206696)
- the compound inhibits the reaction [[Dietary Fats co-treated with Cholesterol, Dietary] results in increased lipid catabolic process], in Cerebral Cortex (PMID 28734741)
- the compound inhibits the reaction [[Diethylnitrosamine affects lipid catabolic process] which results in increased abundance of Malondialdehyde], in Liver (PMID 35437842)
- the compound inhibits the reaction [[Diethylnitrosamine co-treated with Carbon Tetrachloride] results in increased lipid catabolic process], in Liver (PMID 29923357)
- the compound inhibits the reaction [Ethanol results in increased lipid catabolic process], in Liver (PMID 29085585)
- the compound inhibits the reaction [Ethanol results in increased lipid catabolic process], in Kidney (PMID 29085585)
- the compound inhibits the reaction [sodium arsenite results in increased lipid catabolic process], in Kidney (PMID 30558456)
- the compound inhibits the reaction [[bisphenol A affects lipid oxidation] which results in increased abundance of Malondialdehyde], in Liver (PMID 33315269)
- the compound inhibits the reaction [[bisphenol F co-treated with bisphenol S co-treated with bisphenol B] promotes the reaction [[NG-Nitroarginine Methyl Ester results in increased lipid oxidation] which results in increased abundance of Malondialdehyde]], in Corpus Striatum (PMID 39577800)
- the compound inhibits the reaction [[[bisphenol F co-treated with bisphenol S co-treated with bisphenol B] results in increased lipid oxidation] which results in increased abundance of Malondialdehyde], in Corpus Striatum (PMID 39577800)
- the compound inhibits the reaction [[Cisplatin results in increased lipid oxidation] which results in increased abundance of Malondialdehyde], in Liver (PMID 33832332)
- the compound inhibits the reaction [cyhalothrin results in increased lipid oxidation], in Spleen (PMID 26645134)
- the compound inhibits the reaction [[cyhalothrin results in increased lipid oxidation] which results in increased abundance of Malondialdehyde], in Spleen (PMID 26645134)
- the compound inhibits the reaction [NG-Nitroarginine Methyl Ester promotes the reaction [[[bisphenol F co-treated with bisphenol S co-treated with bisphenol B] results in increased lipid oxidation] which results in increased abundance of Malondialdehyde]], in Corpus Striatum (PMID 39577800)
- the compound inhibits the reaction [[NG-Nitroarginine Methyl Ester results in increased lipid oxidation] which results in increased abundance of Malondialdehyde], in Corpus Striatum (PMID 39577800)
- the compound inhibits the reaction [[nonylphenol affects lipid oxidation] which results in increased abundance of Malondialdehyde], in Brain (PMID 37466128)
- the compound results in decreased lipid oxidation, in Spleen (PMID 26645134)
- [the compound results in decreased lipid oxidation] which results in decreased abundance of Malondialdehyde, in Spleen (PMID 26645134)
- the compound inhibits the reaction [Cisplatin results in decreased malate dehydrogenase activity], in Liver (PMID 33832332)
- the compound results in increased malate dehydrogenase activity, in Liver (PMID 33832332)
- the compound inhibits the reaction [Cisplatin results in increased malic enzyme activity], in Liver (PMID 33832332)
- the compound inhibits the reaction [Cytarabine results in increased membrane lipid catabolic process], in Brain (PMID 36419121)
- the compound inhibits the reaction [sodium arsenate affects mitochondrial permeability transition pore complex], in Hippocampus (PMID 29710533)
- the compound inhibits the reaction [[[bisphenol F co-treated with bisphenol S co-treated with bisphenol B co-treated with NG-Nitroarginine Methyl Ester] results in increased monoamine oxidase activity] which results in increased activity of MAOA protein], in Corpus Striatum (PMID 39577800)
- the compound inhibits the reaction [[[bisphenol F co-treated with bisphenol S co-treated with bisphenol B] results in increased monoamine oxidase activity] which results in increased activity of MAOA protein], in Corpus Striatum (PMID 39577800)
- the compound inhibits the reaction [[NG-Nitroarginine Methyl Ester results in increased monoamine oxidase activity] which results in increased activity of MAOA protein], in Corpus Striatum (PMID 39577800)
- the compound inhibits the reaction [Cisplatin results in increased necrotic cell death], in Hepatocytes (PMID 33832332)
- the compound inhibits the reaction [[Diethylnitrosamine co-treated with Carbon Tetrachloride] results in increased necrotic cell death], in Liver, Hepatocytes (PMID 29923357)
- the compound inhibits the reaction [Doxorubicin results in increased necrotic cell death], in Hippocampus (PMID 34392583)
- the compound inhibits the reaction [Thioacetamide results in increased necrotic cell death], in Liver (PMID 38504479)
- the compound inhibits the reaction [Propylthiouracil results in increased negative regulation of cell population proliferation], in Testis (PMID 36506574)
- the compound inhibits the reaction [Malathion results in increased negative regulation of hemoglobin biosynthetic process], in Blood (PMID 33510276)
- the compound inhibits the reaction [Cytarabine results in increased negative regulation of mitochondrial membrane potential], in Brain (PMID 36419121)
- the compound inhibits the reaction [Malathion results in increased negative regulation of platelet formation], in Blood (PMID 33510276)
- the compound inhibits the reaction [Propylthiouracil results in increased negative regulation of superoxide dismutase activity], in Serum (PMID 34234489)
- the compound inhibits the reaction [Propylthiouracil results in increased negative regulation of testosterone secretion], in Serum (PMID 36506574)
- the compound inhibits the reaction [Propylthiouracil results in increased negative regulation of thyroid hormone generation], in Serum (PMID 34234489)
- the compound inhibits the reaction [[[bisphenol B co-treated with bisphenol F co-treated with bisphenol S co-treated with NG-Nitroarginine Methyl Ester] results in decreased neuron differentiation] which results in decreased expression of RBFOX3 protein], in Corpus Striatum (PMID 39577800)
- the compound inhibits the reaction [[[bisphenol B co-treated with bisphenol F co-treated with bisphenol S] results in decreased neuron differentiation] which results in decreased expression of RBFOX3 protein], in Corpus Striatum (PMID 39577800)
- the compound inhibits the reaction [[NG-Nitroarginine Methyl Ester results in decreased neuron differentiation] which results in decreased expression of RBFOX3 protein], in Corpus Striatum (PMID 39577800)
- the compound analog inhibits the reaction [3-nitropropionic acid results in increased nitric oxide biosynthetic process], in Corpus Striatum (PMID 27206696)
- the compound inhibits the reaction [3-nitropropionic acid results in increased nitric oxide biosynthetic process], in Corpus Striatum (PMID 27206696)
- the compound inhibits the reaction [sodium arsenite results in increased nitric oxide biosynthetic process], in Kidney (PMID 30558456)
- the compound inhibits the reaction [[[bisphenol F co-treated with bisphenol S co-treated with bisphenol B] affects nitric oxide metabolic process] which results in decreased abundance of Nitric Oxide], in Corpus Striatum (PMID 39577800)
- the compound inhibits the reaction [[[bisphenol F co-treated with bisphenol S co-treated with bisphenol B co-treated with NG-Nitroarginine Methyl Ester] affects nitric oxide metabolic process] which results in decreased abundance of Nitric Oxide], in Corpus Striatum (PMID 39577800)
- the compound inhibits the reaction [[NG-Nitroarginine Methyl Ester affects nitric oxide metabolic process] which results in decreased abundance of Nitric Oxide], in Corpus Striatum (PMID 39577800)
- the compound inhibits the reaction [[Cisplatin affects phospholipid metabolic process] which results in increased abundance of Phospholipids], in Serum (PMID 33832332)
- the compound inhibits the reaction [Propylthiouracil results in increased positive regulation of apoptotic process], in Testis (PMID 36506574)
- the compound inhibits the reaction [bisphenol A affects positive regulation of blood pressure], in Cardiovascular System (PMID 33315269)
- the compound inhibits the reaction [Diethylnitrosamine affects positive regulation of cell population proliferation], in Liver (PMID 24012840)
- the compound inhibits the reaction [Rotenone results in decreased positive regulation of dopamine biosynthetic process], in Substantia Nigra (PMID 28526446)
- the compound inhibits the reaction [cyhalothrin results in decreased positive regulation of glutathione peroxidase activity], in Spleen (PMID 26645134)
- the compound results in increased positive regulation of glutathione peroxidase activity, in Spleen (PMID 26645134)
- the compound inhibits the reaction [cyhalothrin results in decreased positive regulation of immunoglobulin production], in Serum (PMID 26645134)
- the compound results in increased positive regulation of immunoglobulin production, in Serum (PMID 26645134)
- the compound inhibits the reaction [bisphenol A results in increased positive regulation of interleukin-6 production], in Serum (PMID 33315269)
- the compound inhibits the reaction [Tartrazine results in increased positive regulation of lipid catabolic process], in Blood, Serum (PMID 38408527)
- the compound inhibits the reaction [Malathion results in increased positive regulation of mast cell proliferation], in Lung (PMID 33510276)
- the compound inhibits the reaction [cyhalothrin results in increased positive regulation of nitric oxide biosynthetic process], in Serum (PMID 26645134)
- the compound promotes the reaction [Propylthiouracil results in increased positive regulation of nitric oxide biosynthetic process], in Serum (PMID 34234489)
- the compound results in decreased positive regulation of nitric oxide biosynthetic process, in Serum (PMID 26645134)
- the compound results in increased positive regulation of nitric oxide biosynthetic process, in Serum (PMID 34234489)
- the compound inhibits the reaction [Propylthiouracil results in increased positive regulation of response to oxidative stress], in Testis (PMID 36506574)
- the compound inhibits the reaction [cyhalothrin results in decreased positive regulation of superoxide dismutase activity], in Spleen (PMID 26645134)
- the compound inhibits the reaction [Tartrazine results in increased positive regulation of superoxide dismutase activity], in Blood, Serum (PMID 38408527)
- the compound results in increased positive regulation of superoxide dismutase activity, in Spleen (PMID 26645134)
- the compound inhibits the reaction [Propylthiouracil results in increased positive regulation of thyroid-stimulating hormone secretion], in Serum (PMID 34234489)
- the compound inhibits the reaction [bisphenol A results in increased positive regulation of tumor necrosis factor production], in Serum (PMID 33315269)
- the compound inhibits the reaction [Cisplatin results in decreased protein-glutamine gamma-glutamyltransferase activity], in Liver (PMID 33832332)
- the compound analog inhibits the reaction [3-nitropropionic acid results in increased protein oxidation], in Corpus Striatum (PMID 27206696)
- the compound inhibits the reaction [3-nitropropionic acid results in increased protein oxidation], in Corpus Striatum (PMID 27206696)
- the compound affects the reaction [[bisphenol B co-treated with bisphenol F co-treated with bisphenol S] affects psychomotor behavior] (PMID 39577800)
- the compound affects the reaction [[bisphenol B co-treated with bisphenol F co-treated with bisphenol S co-treated with NG-Nitroarginine Methyl Ester] affects psychomotor behavior] (PMID 39577800)
- the compound inhibits the reaction [Cytarabine results in increased reactive oxygen species biosynthetic process], in Brain (PMID 36419121)
- the compound inhibits the reaction [sodium arsenate results in increased reactive oxygen species biosynthetic process], in Hippocampus (PMID 29710533)
- the compound affects regulation of G1/S transition of mitotic cell cycle, in Liver (PMID 24012840)
- the compound inhibits the reaction [sodium arsenate affects regulation of mitochondrial membrane potential], in Hippocampus (PMID 29710533)
- the compound inhibits the reaction [Rotenone results in decreased regulation of response to oxidative stress], in Serum (PMID 28526446)
- the compound inhibits the reaction [[Rotenone results in decreased regulation of response to oxidative stress] which results in increased abundance of Oxidants], in Serum (PMID 28526446)
- the compound inhibits the reaction [nonylphenol affects response to environmental enrichment] (PMID 37466128)
- the compound analog inhibits the reaction [3-nitropropionic acid results in decreased succinate dehydrogenase activity], in Corpus Striatum (PMID 27206696)
- the compound inhibits the reaction [3-nitropropionic acid results in decreased succinate dehydrogenase activity], in Corpus Striatum (PMID 27206696)
- the compound analog inhibits the reaction [3-nitropropionic acid results in decreased superoxide dismutase activity], in Corpus Striatum (PMID 27206696)
- the compound inhibits the reaction [3-nitropropionic acid results in decreased superoxide dismutase activity], in Corpus Striatum (PMID 27206696)
- the compound inhibits the reaction [Cisplatin results in decreased superoxide dismutase activity], in Liver (PMID 33832332)
- the compound inhibits the reaction [[Diethylnitrosamine co-treated with Carbon Tetrachloride] results in decreased superoxide dismutase activity], in Liver (PMID 29923357)
- the compound inhibits the reaction [Diethylnitrosamine results in decreased superoxide dismutase activity], in Liver (PMID 35437842)
- the compound inhibits the reaction [Doxorubicin results in decreased superoxide dismutase activity], in Kidney (PMID 25268985)
- the compound inhibits the reaction [sodium arsenite results in decreased superoxide dismutase activity], in Kidney (PMID 30558456)
- the compound inhibits the reaction [Thioacetamide results in decreased superoxide dismutase activity], in Liver (PMID 38504479)
- the compound results in increased superoxide dismutase activity, in Liver (PMID 29923357)
- the compound inhibits the reaction [[Doxorubicin affects testosterone biosynthetic process] which results in decreased abundance of Testosterone], in Serum (PMID 32394736)
- the compound inhibits the reaction [Cisplatin results in decreased thioredoxin-disulfide reductase activity], in Liver (PMID 33832332)
- the compound inhibits the reaction [[bisphenol A affects triglyceride homeostasis] which results in increased abundance of Triglycerides], in Serum (PMID 33315269)
- the compound analog inhibits the reaction [3-nitropropionic acid results in decreased vitamin E biosynthetic process], in Corpus Striatum (PMID 27206696)
- the compound inhibits the reaction [3-nitropropionic acid results in decreased vitamin E biosynthetic process], in Corpus Striatum (PMID 27206696)

Compound: thymoquinone (MeSH C003466)
